Valine, leucine and isoleucine degradation in Cereibacter sphaeroides
Subsystem of Imam2011_RhodobacterSphaeroides_MetabolicNetwork (BioModels MODEL1106220000), a genome-scale metabolic model of Cereibacter sphaeroides. It holds 13 reactions and 10 genes.

reaction | equation | compartment | EC | gene rule | PMID
RXN1048: 3-hydroxyacyl-CoA dehydrogenase / short chain enoyl-CoA hydratase | (2S,3S)-3-Hydroxy-2-methylbutanoyl-CoA + NAD <-> 2-Methylacetoacetyl-CoA + NADH + 2 H | cytosol | - | RSP_2196 | -
RXN1050: 3-hydroxyacyl-CoA dehydrogenase / short chain enoyl-CoA hydratase | 3-Hydroxy-5-methylhex-4-enoyl-CoA + NAD <-> 5-Methyl-3-oxo-4-hexenoyl-CoA + NADH + H | cytosol | - | RSP_2196 | -
RXN1051: 3-hydroxyacyl-CoA dehydrogenase / short chain enoyl-CoA hydratase | (S)-3-Hydroxybutanoyl-CoA <-> (R)-3-Hydroxybutanoyl-CoA | cytosol | - | RSP_2196 | -
RXN1052: branched-chain alpha-keto acid dehydrogenase E1 component | 3-Methyl-2-oxobutanoicacid + EnzymeN6-(lipoyl)lysine + H <-> [Dihydrolipoyllysine-residue(2-methylpropanoyl)transferase] + CO2 | cytosol | - | RSP_1294 | -
RXN1056 | [Dihydrolipoyllysine-residue(2-methylpropanoyl)transferase] + CoA + H <-> EnzymeN6-(dihydrolipoyl)lysine + 2-Methylpropanoyl-CoA | cytosol | - | ? | -
RXN1055 | [Dihydrolipoyllysine-residue(2-methylpropanoyl)transferase] + CoA <-> EnzymeN6-(dihydrolipoyl)lysine + (S)-2-Methylbutanoyl-CoA | cytosol | - | ? | -
RXN1057 | [Dihydrolipoyllysine-residue(2-methylpropanoyl)transferase] + CoA + H <-> EnzymeN6-(dihydrolipoyl)lysine + 3-Methylbutanoyl-CoA | cytosol | - | ? | -
RXN1058: isovaleryl-CoA dehydrogenase | 3-Methylbutanoyl-CoA + FAD <-> 3-Methylcrotonyl-CoA + FADH2 + H | cytosol | - | RSP_2506 | -
RXN1060: 3-methylcrotonoyl-CoA carboxylase | ATP + 3-Methylcrotonyl-CoA + HCO3- <-> ADP + Orthophosphate + 3-Methylglutaconyl-CoA | cytosol | - | RSP_2509 and RSP_2508 | -
RXN1061: enoyl-CoA hydratase | (S)-3-Hydroxy-3-methylglutaryl-CoA <-> 3-Methylglutaconyl-CoA + H2O | cytosol | - | RSP_2511 | -
RXN1053: branched-chain alpha-keto acid dehydrogenase E1 component | 4-Methyl-2-oxopentanoate + EnzymeN6-(lipoyl)lysine + H <-> [Dihydrolipoyllysine-residue(2-methylpropanoyl)transferase] + CO2 | cytosol | - | RSP_1294 | -
RXN1054: branched-chain alpha-keto acid dehydrogenase E1 component | (S)-3-Methyl-2-oxopentanoicacid + EnzymeN6-(lipoyl)lysine + H <-> [Dihydrolipoyllysine-residue(2-methylpropanoyl)transferase] + CO2 | cytosol | - | RSP_1294 | -
RXN1059: 3-hydroxyisobutyrate dehydrogenase | (S)-3-Hydroxyisobutyrate + NAD <-> (S)-Methylmalonatesemialdehyde + NADH + H | cytosol | - | RSP_0154 or RSP_3171 or RSP_2846 or RSP_2196 | -